Neu4, sialidase 4 (Mus musculus)
================================

Lipid-related gene in the LIPID MAPS Proteome Database (LMP003225). Gene ID 241159. UniProt Q8BZL1.

Synonyms: 9330166I04
Alternate names: sialidase-4; neuraminidase 4; N-acetyl-alpha-neuraminidase 4
Map Location: 1 D 1
EC Number: 3.2.1.18
Catalytic Activity: Hydrolysis of alpha-(2->3)-, alpha-(2->6)-, alpha-(2->8)- glycosidic linkages of terminal sialic acid residues in oligosaccharides, glycoproteins, glycolipids, colominic acid and synthetic substrates.
Function: May function in lysosomal catabolism of sialylated glycoconjugates. Has sialidase activity towards synthetic substrates, such as 2'-(4-methylumbelliferyl)-alpha-D-N- acetylneuraminic acid (4-MU-NANA or 4MU-NeuAc). Has a broad substrate specificity being active on glycoproteins, oligosaccharides and sialylated glycolipids (By similarity). {ECO:0000250}.
Similarity: Belongs to the glycosyl hydrolase 33 family. {ECO:0000305}.
Similarity: Contains 3 BNR repeats. {ECO:0000305}.
Subcellular Location: Membrane {ECO:0000250}; Peripheral membrane protein {ECO:0000250}.
Tissue Specificity: Expressed predominantly in brain. {ECO:0000269 PubMed:14637003}.
KEGG pathways: Other glycan degradation; Sphingolipid metabolism
Reactome pathways: Glycosphingolipid metabolism; Sialic acid metabolism
GO function: exo-alpha-(2->3)-sialidase activity (IEA); exo-alpha-(2->6)-sialidase activity (IEA); exo-alpha-(2->8)-sialidase activity (IEA); exo-alpha-sialidase activity (IDA)
GO process: ganglioside catabolic process (ISS); glycoprotein catabolic process (ISS); oligosaccharide catabolic process (ISS)
GO component: lysosome (ISS); mitochondrion (IDA); organelle inner membrane (ISS)
Domains: Sialidase family; Sialidase-4; Sialidases